SynGO synapse annotation of Grin2a
Organism: Rattus norvegicus
Type: Gene Ontology causal activity model
Rationale: Fig.2: "NR2A- but not NR2B-containing NMDAR are required for LTD induction" (rat cerebellum, Zn antagonist) Fig.3: NR2A is exclusively located in the parallel fibers varicosities (presynapses) Fig.4 Electrophysiological characterisation of NR2A overexposed in HEK cells using WC patch-clamp. Shows that the NR2A receptor regulates membrane potential (indrect via voltage-clamp) Together these data show that the presynaptic NR2A containing receptor is active at the presynaptic plasma membrane and that here the firing properties of the presynaptic neuron are regulated via modulation of the presynaptic membrane potential to shape LTD induction presumably via Gutamate autoreception. A model for the presynaptic action of the NMDARs is presented in Fig.5. Experimental description: - Rat tissues are used: "Experiments were performed on transverse cerebellar acute slices (300 μm) of rats (17- to 24-day-old)." No information on species of cloned receptors: HEK293 cells plated on glass coverslips in 35-mm Petri dishes were transfected with 2

Annotated activities:
1. ligand-gated monoatomic ion channel activity involved in regulation of presynaptic membrane potential, enabled by Grin2a [cell-based assay, over expression analysis, patch-clamp recording, pharmacological assay: PMID 19666514]
   occurs in: glutamatergic synapse (part of cerebellum) [PMID 19666514]

Gene products: Grin2a